MNXR109576: R05428

Reaction: NADH (MNXM10) + H(+) (MNXM1) + o-toluate (MNXM6362) + O2 (MNXM735438) = 1,6-dihydroxy-2-methylcyclohexa-2,4-dienecarboxylate (MNXM732805) + NAD(+) (MNXM8)
Mass and charge balanced.
Compounds:
- NADH (MNXM10; chebi:57945), C21H27N7O14P2, charge -2, SMILES NC(=O)C1=CN([C@@H]2O[C@H](COP(=O)([O-])OP(=O)([O-])OC[C@H]3O[C@@H](N4C=NC5=C4N=CN=C5N)[C@H](O)[C@@H]3O)[C@@H](O)[C@H]2O)C=CC1
- H(+) (MNXM1; mnx:PROTON), H, charge 1, SMILES [H+]
- o-toluate (MNXM6362; chebi:28872), C8H7O2, charge -1, SMILES CC1=CC=CC=C1C(=O)[O-]
- O2 (MNXM735438; chebi:15379), O2, charge 0, SMILES O=O
- 1,6-dihydroxy-2-methylcyclohexa-2,4-dienecarboxylate (MNXM732805; chebi:57640), C8H9O4, charge -1, SMILES CC1=CC=CC(O)C1(O)C(=O)[O-]
- NAD(+) (MNXM8; chebi:57540), C21H26N7O14P2, charge -1, SMILES NC(=O)C1=CC=C[N+]([C@@H]2O[C@H](COP(=O)([O-])OP(=O)([O-])OC[C@H]3O[C@@H](N4C=NC5=C4N=CN=C5N)[C@H](O)[C@@H]3O)[C@@H](O)[C@H]2O)=C1
EC numbers: 1.14.12.-

The same reaction in each source database:
- KEGG R05428: o-Toluate + Oxygen + NADH + H+ <=> 1,2-Dihydroxy-6-methylcyclohexa-3,5-dienecarboxylate + NAD+
- ModelSEED rxn03728 (R05428): NADH + O2 + H+ + o-Toluate = NAD + 1,2-Dihydroxy-6-methylcyclohexa-3,5-dienecarboxylate
